Pathway figure: AIDing antibody diversity by error-prone mismatch repair
Paper: AIDing antibody diversity by error-prone mismatch repair. Richard Chahwan, et al. Semin Immunol. ;24(4):293-300. PMC3422444, F1
Candidate Homo sapiens genes, from OCR of the figure and alias matching: MSH2, MSH6, PCNA, EXO1

Caption: MMR pathway plays the major role introducing A:T mutations during SHM in B-cells. The MutSα heterodimer composed of MSH2 and MSH6 recognizes the AID-generated U:G mismatch. This initiates a series of processes to create a ssDNA gap around the original AID-induced lesion, by recruiting scaffolding proteins (e.g. PCNA), nucleases (e.g. EXO1), and yet unknown factors and activities such as the instigation of nick-directed mismatch repair. Finally, the ssDNA patch is resynthesized through a complex cycle of DNA polymerization, which involves the recruitment of low-fidelity error-prone polymerases, like Polη and Polκ, as opposed to the use of canonical high-fidelity polymerases like Polδ and Polε. Post-translational modifications of PCNA, mainly through ubiquitylation, have been shown to play a role in regulating the usage of these polymerases and in orchestrating the decision between error-free and error-prone repair.
